One subsystem of Curated model of A. baumannii AYE (BioModels MODEL2406250007), a genome-scale metabolic model of Acinetobacter baumannii AYE: 1 reaction.

reaction | equation | compartment | EC | gene rule | PMID
Trehalose transport in via proton symporter | H+ [extracellular space] + Trehalose [extracellular space] -> H+ [cytosol] + Trehalose [cytosol] | several | - | - | -

Subsystem: TRE transport